EC 4.3.1.31: L-tryptophan ammonia lyase

Reaction catalysed:
- L-tryptophan = (E)-3-(indol-3-yl)acrylate + NH4(+)
Comments:
- The enzyme, characterized from the bacterium Rubrivivax benzoatilyticus JA2, requires no cofactors.
- It acts on L-phenylalanine and L-glutamate with about 60% of the activity with L-tryptophan, and on L-tyrosine, glycine, and L-alanine with about 30% of the activity.
Class: Lyases (EC 4.-.-.-) > Carbon-nitrogen lyases (EC 4.3.-.-) > Ammonia-lyases (EC 4.3.1.-)
Rhea reactions: L-tryptophan = (E)-3-(indol-3-yl)acrylate + NH4(+) (RHEA:41259)
